MNXR154088: Uptake of 6-epi-pravastatin by hepatocytes

Reaction: 6-epipravastatin (MNXM1091998) [side 1] + hydrogencarbonate (MNXM1094693) [side 2] = 6-epipravastatin (MNXM1091998) [side 2] + hydrogencarbonate (MNXM1094693) [side 1]
Mass and charge balanced. Transport between compartments.

The same reaction in each source database:
- BiGG 6EPVSthc (Uptake of 6-epi-pravastatin by hepatocytes): Bicarbonate [extracellular] + 6-epipravastatin [cytosol] = Bicarbonate [cytosol] + 6-epipravastatin [extracellular]
